# GRM3
Type: protein
Organism: Homo sapiens
Identifier: Q14832
Protein name: Metabotropic glutamate receptor 3

Targets:
GRM3 up-regulates Excitatory_synaptic_transmission (phenotype) (indirect). PMID 24564659
GRM3 up-regulates the activity of GNA15 by binding. PMID 37742189
GRM3 up-regulates the activity of GNAO1 by binding. PMID 37742189
GRM3 up-regulates the activity of GNAS by binding. PMID 20055706
GRM3 up-regulates the quantity of calcium(2+) (small molecule) by relocalization. PMID 29953871